Organism: Arabidopsis thaliana
Source: PlantGSEA

Genes (99):
GLU2, BCAT4, CYP79F2, APR1, PMDH1, MYB76, ATMS1, AKN2, AT2G45300, SULTR2;1, AOP3, SK2, AT2G04400, CYP79F1, AT1G25155, MYB29, ASA1, THY-1, SUR1, EDA9, AK-HSDH I, OASB, THY-2, SDH1-1, PAI1,
SHM3, CORI3, HMT3, SERAT2;2, MYB34, UGT74B1, APK, SOX, AT1G14810, APS3, AT1G25083, SOT18, CARAB-AK-LYS, ASP5, ICDH, MTO1, AT1G48860, SHM4, SOT17, SHM7, TRP1, PAI3, BIO2, HSK, SULTR4;1,
TSB1, NIT3, c-NAD-MDH2, AT4G02610, AK3, AT5G14590, APS1, AT5G66120, AT1G24807, CBL, APR3, SOT16, TSB2, SKL2, ASP2, SULTR1;2, ASP3, DFB, DHS1, AK-HSDH II, MS2, ASB1, EMB1144, BIOF, PAI2,
SIR, NIT1, AT5G57890, CYP83A1, ADT1, AT1G24909, SULTR4;2, MEE32, GLT1, CSY2, IMS2, AO1, NIT2, MAM1, AST91, EDA36, PAD3, SHM2, AST56, POP2, AAO3, AT2G25450, OASC, BIO1

Up-regulated genes in MYB28-like cleadbb (Table S4 PubmedID:18829985)

Set: MALITSKY_MYB28_UP
In this study, transcriptomics and metabolomics Data were integrated in order to examine the regulation of glucosinolate (GS) biosynthesis in Arabidopsis (Arabidopsis thaliana) and its interface with pathways of primary metabolism. Our genetic material for analyses were transgenic plants overexpressing members of two clades of genes (ALTERED TRYPTOPHAN REGULatION1 [atR1]-like and MYB28-like) that regulate the aliphatic and indole GS biosynthetic pathways (AGs and IGs, respectively). We show that activity of these regulators is not restricted to the metabolic space surrounding GS biosynthesis but is tightly linked to more distal metabolic networks of primary metabolism. This suggests that with similarity to the regulators we have investigated here, other factors controlling pathways of secondary metabolism might also control core pathways of central metabolism. The relatively broad view of transcripts and metabolites altered in transgenic plants overexpressing the different factors underlined novel links of GS metabolism to additional metabolic pathways, including those of jasmonic acid, folate, benzoic acid, and various phenylpropanoids. It also revealed transcriptional and metabolic hubs in the "distal" network of metabolic pathways supplying precursors to GS biosynthesis and that overexpression of the atR1-like clade genes has a much broader effect on the metabolism of indolic compounds than described previously. While the reciprocal, negative cross talk between the methionine and tryptophan pathways that generate GSs in Arabidopsis has been suggested previously, we now show that it is not restricted to AGs and IGs but includes additional metabolites, such as the phytoalexin camalexin. Combining the profiling Data of transgenic lines with gene expression correlation analysis allowed us to propose a model of how the balance in the metabolic network is maintained by the GS biosynthesis regulators. It appears that atR1/MYB34 is an important mediator between the gene activities of the two clades. While it is very similar to the atR1-like clade members in terms of downstream gene targets, its expression is highly correlated with that of the MYB28-like clade members. Finally, we used the unique transgenic plants obtained here to show that AGs are likely more potent deterrents of the whitefly Bemisia tabaci compared with IGs. The influence on insect behavior raises an important question for future investigation of the functional aspect of our initial finding, which pointed to enriched expression of the MYB28-like clade genes in the abaxial domain of the Arabidopsis leaf
Authors: Liming Lai and Xijin Ge
Collection: Literature
